NadR regulon
Proteus mirabilis HI4320, RegPrecise 3

Biological process: NAD biosynthesis
Effector: NAD
Regulator family: NadR
Regulator locus tag: PMI2505
Regulog: NadR - Enterobacteriales
Regulator type: Transcription factor
Regulation mode: repressor
Size: 2 genes in 2 operons
Method: comparative genomics reconstruction; positions are relative to the first gene's start codon

Regulated operons:
- pnuC. Sites: TATTTATTATATAAAACA at -176 (score 5.8); TGTTTAATATTTTAAACT at -125 (score 5.4). Genes: pnuC (PMI0588): Ribosyl nicotinamide transporter, PnuC-like.
- niaP. Site: TGTTTAGTATACTAAACA at -48 (score 6.5). Genes: niaP (PMI0164): Niacin transporter, MFS family.
